PF-04885614
Type: synthetic organic

Targets:
- Kv11.1 [KCNH2] (inhibitor, inhibition; pIC50 5.7; human)
- Nav1.6 [SCN8A] (inhibitor, inhibition; pIC50 5.4; human)
- Nav1.8 [SCN10A] (inhibitor, inhibition, selective; pIC50 7.3; human)